EC 3.4.11.4: tripeptide aminopeptidase

Other names: aminoexotripeptidase; aminotripeptidase; imidoendopeptidase; lymphopeptidase; peptidase B; tripeptidase
Class: Hydrolases (EC 3.-.-.-) > Acting on peptide bonds (peptidases) (EC 3.4.-.-) > Aminopeptidases (EC 3.4.11.-)
Reaction catalysed:
- Release of the N-terminal residue from a tripeptide
Comments:
- Widely distributed in mammalian tissues.
- Belongs to peptidase family M9.
- Formerly EC 3.4.1.3.
Cofactors recorded on its proteins: Zn(2+) (205), Co(2+) (2), Mn(2+) (1)
Pathways recorded on its proteins:
- Lipid metabolism; leukotriene B4 biosynthesis (6)

Swiss-Prot proteins (205 in 204 organisms):
- Aeromonas hydrophila subsp. hydrophila (strain ATCC 7966 / DSM 30187 / BCRC 13018 / CCUG 14551 / JCM 1027 / KCTC 2358 / NCIMB 9240 / NCTC 8049): pepT (A0KIP7)
- Aeromonas salmonicida (strain A449): pepT (A4SPD7)
- Aliivibrio fischeri (strain ATCC 700601 / ES114) (Vibrio fischeri): pepT (Q5E0X3)
- Aliivibrio salmonicida (strain LFI1238) (Vibrio salmonicida (strain LFI1238)): pepT (B6ER23)
- Alkaliphilus oremlandii (strain OhILAs) (Clostridium oremlandii (strain OhILAs)): pepT (A8ML45)
- Bacillus anthracis: pepT (Q81WU4)
- Bacillus anthracis (strain A0248): pepT (C3P5E3)
- Bacillus anthracis (strain CDC 684 / NRRL 3495): pepT (C3L855)
- Bacillus cereus (strain 03BB102): pepT (C1ENW4)
- Bacillus cereus (strain AH187): pepT (B7HKU6)
- Bacillus cereus (strain AH820): pepT (B7JJ20)
- Bacillus cereus (strain ATCC 10987 / NRS 248): pepT (Q732Y5)
- Bacillus cereus (strain ATCC 14579 / DSM 31 / CCUG 7414 / JCM 2152 / NBRC 15305 / NCIMB 9373 / NCTC 2599 / NRRL B-3711): pepT (Q81A48)
- Bacillus cereus (strain B4264): pepT (B7HDL9)
- Bacillus cereus (strain G9842): pepT (B7ITJ6)
- Bacillus cereus (strain Q1): pepT (B9IV41)
- Bacillus cereus (strain ZK / E33L): pepT (Q636T5)
- Bacillus cytotoxicus (strain DSM 22905 / CIP 110041 / 391-98 / NVH 391-98): pepT (A7GR91)
- Bacillus licheniformis (strain ATCC 14580 / DSM 13 / JCM 2505 / CCUG 7422 / NBRC 12200 / NCIMB 9375 / NCTC 10341 / NRRL NRS-1264 / Gibson 46): pepT (Q65D74)
- Bacillus mycoides (strain KBAB4) (Bacillus weihenstephanensis): pepT (A9VR36)
- Bacillus pumilus (strain SAFR-032): pepT (A8FIY2)
- Bacillus subtilis (strain 168): pepT (P55179)
- Bacillus thuringiensis (strain Al Hakam): pepT (A0RHB6)
- Bacillus thuringiensis subsp. konkukian (strain 97-27): pepT (Q6HF68)
- Bacillus velezensis (strain DSM 23117 / BGSC 10A6 / LMG 26770 / FZB42) (Bacillus amyloliquefaciens subsp. plantarum): pepT (A7ZAB2)
- Bacteroides fragilis (strain ATCC 25285 / DSM 2151 / CCUG 4856 / JCM 11019 / LMG 10263 / NCTC 9343 / Onslow / VPI 2553 / EN-2): pepT (Q5LFT7)
- Bacteroides fragilis (strain YCH46): pepT (Q64WS4)
- Bacteroides thetaiotaomicron (strain ATCC 29148 / DSM 2079 / JCM 5827 / CCUG 10774 / NCTC 10582 / VPI-5482 / E50): pepT (Q89YZ7)
- Bos taurus (Bovine): LTA4H (Q3SZH7)
- Brevibacillus brevis (strain 47 / JCM 6285 / NBRC 100599): pepT (C0ZDI3)
- Caldanaerobacter subterraneus subsp. tengcongensis (strain DSM 15242 / JCM 11007 / NBRC 100824 / MB4) (Thermoanaerobacter tengcongensis): pepT (Q8R922)
- Cavia porcellus (Guinea pig): LTA4H (P19602)
- Citrobacter koseri (strain ATCC BAA-895 / CDC 4225-83 / SGSC4696): pepT (A8AHU0)
- Clostridium acetobutylicum (strain ATCC 824 / DSM 792 / JCM 1419 / IAM 19013 / LMG 5710 / NBRC 13948 / NRRL B-527 / VKM B-1787 / 2291 / W): pepT (Q97LS8)
- Clostridium botulinum (strain 657 / Type Ba4): pepT (C3L049)
- Clostridium botulinum (strain ATCC 19397 / Type A): pepT (A7FPG2)
- Clostridium botulinum (strain Hall / ATCC 3502 / NCTC 13319 / Type A): pepT (A5HYY2)
- Clostridium botulinum (strain Kyoto / Type A2): pepT (C1FSB0)
- Clostridium botulinum (strain Langeland / NCTC 10281 / Type F): pepT (A7GAK0)
- Clostridium botulinum (strain Loch Maree / Type A3): pepT (B1KV00)
- Clostridium botulinum (strain Okra / Type B1): pepT (B1IEF5)
- Clostridium novyi (strain NT): pepT (A0Q3I1)
- Clostridium perfringens (strain 13 / Type A): pepT (Q8XPD8)
- Clostridium perfringens (strain ATCC 13124 / DSM 756 / JCM 1290 / NCIMB 6125 / NCTC 8237 / Type A): pepT (Q0TV42)
- Clostridium perfringens (strain SM101 / Type A): pepT (Q0SWT9)
- Desulfitobacterium hafniense (strain DSM 10664 / DCB-2): pepT (B8G1J0)
- Desulfitobacterium hafniense (strain Y51): pepT (Q24VU3)
- Edwardsiella ictaluri (strain 93-146): pepT (C5BFN3)
- Enterococcus faecalis (strain ATCC 700802 / V583): pepT (Q835J5)
- Escherichia coli (strain ATCC 8739 / DSM 1576 / NBRC 3972 / NCIMB 8545 / WDCM 00012 / Crooks): pepT (B1IUE0)
- Escherichia coli (strain K12 / DH10B): pepT (B1XA37)
- Escherichia coli (strain K12 / MC4100 / BW2952): pepT (C4ZS67)
- Escherichia coli (strain K12): pepT (P29745)
- Escherichia coli (strain SE11): pepT (B6I9K6)
- Escherichia coli (strain UTI89 / UPEC): pepT (Q1RD26)
- Escherichia coli O127:H6 (strain E2348/69 / EPEC): pepT (B7UQ36)
- Escherichia coli O139:H28 (strain E24377A / ETEC): pepT (A7ZKR7)
- Escherichia coli O157:H7: pepT (P65804)
- Escherichia coli O17:K52:H18 (strain UMN026 / ExPEC): pepT (B7N3N7)
- Escherichia coli O1:K1 / APEC: pepT (A1AA21)
- Escherichia coli O45:K1 (strain S88 / ExPEC): pepT (B7MJB5)
- Escherichia coli O6:H1 (strain CFT073 / ATCC 700928 / UPEC): pepT (P65803)
- Escherichia coli O6:K15:H31 (strain 536 / UPEC): pepT (Q0TIU6)
- Escherichia coli O81 (strain ED1a): pepT (B7MTQ8)
- Escherichia coli O9:H4 (strain HS): pepT (A7ZZ82)
- Escherichia fergusonii (strain ATCC 35469 / DSM 13698 / CCUG 18766 / IAM 14443 / JCM 21226 / LMG 7866 / NBRC 102419 / NCTC 12128 / CDC 0568-73): pepT (B7LQ18)
- Exiguobacterium artemiae (strain DSM 17290 / CCUG 55495 / CIP 109462 / JCM 13490 / 255-15) (Exiguobacterium sibiricum): pepT (B1YFS8)
- Exiguobacterium sp. (strain ATCC BAA-1283 / AT1b): pepT (C4L0I9)
- Fusobacterium nucleatum subsp. nucleatum (strain ATCC 25586 / DSM 15643 / BCRC 10681 / CIP 101130 / JCM 8532 / KCTC 2640 / LMG 13131 / VPI 4355): pepT (P58794)
- Fusobacterium nucleatum subsp. polymorphum (Fusobacterium polymorphum): pepT (P81207)
- Geobacillus kaustophilus (strain HTA426): pepT (Q5KZ39)
- Geobacillus sp. (strain WCH70): pepT (C5DAS5)
- Geobacillus thermodenitrificans (strain NG80-2): pepT (A4INW9)
- Haemophilus influenzae (strain 86-028NP): pepT (Q4QK58)
- Haemophilus influenzae (strain ATCC 51907 / DSM 11121 / KW20 / Rd): pepT (P45172)
- Haemophilus influenzae (strain PittEE): pepT (A5UBV7)
- Haemophilus influenzae (strain PittGG): pepT (A5UEI5)
- Halothermothrix orenii (strain H 168 / OCM 544 / DSM 9562): pepT (B8CWQ0)
- Homo sapiens (Human): LTA4H (P09960)
- Klebsiella variicola (strain 342) (Klebsiella pneumoniae): pepT (B5XSP2)
- Lachnoclostridium phytofermentans (strain ATCC 700394 / DSM 18823 / ISDg) (Clostridium phytofermentans): pepT (A9KT72)
- Lactobacillus helveticus (Lactobacillus suntoryeus): pepT (Q9L4G1)
- Lactococcus lactis subsp. cremoris (Streptococcus cremoris): pepT (Q76HM7), pepT (P0C2T7)
- Lactococcus lactis subsp. cremoris (strain MG1363): pepT (A2RMN0)
- Lactococcus lactis subsp. cremoris (strain SK11): pepT (Q02X44)
- Lactococcus lactis subsp. hordniae: pepT (Q84BV2)
- Lactococcus lactis subsp. lactis (Streptococcus lactis): pepT (Q76HM5)
- Lactococcus lactis subsp. lactis (strain IL1403) (Streptococcus lactis): pepT (Q9CEM7)
- Latilactobacillus sakei subsp. sakei (strain 23K) (Lactobacillus sakei subsp. sakei): pepT (Q38X92)
- Ligilactobacillus salivarius (strain UCC118) (Lactobacillus salivarius): pepT (Q1WTV4)
- Limosilactobacillus fermentum (strain NBRC 3956 / LMG 18251) (Lactobacillus fermentum): pepT (B2GC19)
- Listeria innocua serovar 6a (strain ATCC BAA-680 / CLIP 11262): pepT (Q92AM8)
- Listeria monocytogenes serotype 4a (strain HCC23): pepT (B8DDX7)
- Listeria monocytogenes serotype 4b (strain CLIP80459): pepT (C1KW79)
- Listeria monocytogenes serotype 4b (strain F2365): pepT (Q71YN8)
- Listeria monocytogenes serovar 1/2a (strain ATCC BAA-679 / EGD-e): pepT (Q8Y6B1)
- Listeria welshimeri serovar 6b (strain ATCC 35897 / DSM 20650 / CCUG 15529 / CIP 8149 / NCTC 11857 / SLCC 5334 / V8): pepT (A0AJN4)
- Lysinibacillus sphaericus (strain C3-41): pepT (B1HZ48)
- Macrococcoides caseolyticum (strain JCSC5402) (Macrococcus caseolyticus): pepT (B9EAD7)
- Mus musculus (Mouse): Lta4h (P24527)
- Oceanobacillus iheyensis (strain DSM 14371 / CIP 107618 / JCM 11309 / KCTC 3954 / HTE831): pepT (Q8CXN0)
- Parabacteroides distasonis (strain ATCC 8503 / DSM 20701 / CIP 104284 / JCM 5825 / NCTC 11152): pepT (A6L8T2)
- Pasteurella multocida (strain Pm70): pepT (Q9CP05)
- Pectobacterium atrosepticum (strain SCRI 1043 / ATCC BAA-672) (Erwinia carotovora subsp. atroseptica): pepT (Q6D4E3)
- Pectobacterium carotovorum subsp. carotovorum (strain PC1): pepT (C6DFW1)
- Photobacterium profundum (strain SS9): pepT (Q6LR24)
- Rattus norvegicus (Rat): Lta4h (P30349)
- Salmonella agona (strain SL483): pepT (B5F8C6)
- Salmonella arizonae (strain ATCC BAA-731 / CDC346-86 / RSK2980): pepT (A9MG86)
- Salmonella choleraesuis (strain SC-B67): pepT (Q57QC7)
- Salmonella dublin (strain CT_02021853): pepT (B5FK77)
- Salmonella enteritidis PT4 (strain P125109): pepT (B5QXA9)
- Salmonella gallinarum (strain 287/91 / NCTC 13346): pepT (B5RB75)
- Salmonella heidelberg (strain SL476): pepT (B4TFK5)
- Salmonella newport (strain SL254): pepT (B4T3R6)
- Salmonella paratyphi A (strain AKU_12601): pepT (B5BAE8)
- Salmonella paratyphi A (strain ATCC 9150 / SARB42): pepT (Q5PMK2)
- Salmonella paratyphi C (strain RKS4594): pepT (C0Q764)
- Salmonella schwarzengrund (strain CVM19633): pepT (B4TTK0)
- Salmonella typhi: pepT (Q8Z7H6)
- Salmonella typhimurium (strain LT2 / SGSC1412 / ATCC 700720): pepT (P26311)
- Serratia proteamaculans (strain 568): pepT (A8GDC2)
- Shewanella halifaxensis (strain HAW-EB4): pepT (B0TPD4)
- Shewanella pealeana (strain ATCC 700345 / ANG-SQ1): pepT (A8H6S3)
- Shewanella sediminis (strain HAW-EB3): pepT (A8G0I7)
- Shewanella woodyi (strain ATCC 51908 / MS32): pepT (B1KHS7)
- Shigella boydii serotype 18 (strain CDC 3083-94 / BS512): pepT (B2TZ80)
- Shigella boydii serotype 4 (strain Sb227): pepT (Q31ZK3)
- Shigella dysenteriae serotype 1 (strain Sd197): pepT (Q32EY5)
- Shigella flexneri: pepT (Q83RR6)
- Shigella flexneri serotype 5b (strain 8401): pepT (Q0T5R1)
- Shigella sonnei (strain Ss046): pepT (Q3Z2Z2)
- Shouchella clausii (strain KSM-K16) (Alkalihalobacillus clausii): pepT (Q5WK52)
- Staphylococcus aureus (strain COL): pepT (Q5HHS7)
- Staphylococcus aureus (strain JH1): pepT (A6TZM2)
- Staphylococcus aureus (strain JH9): pepT (A5IQU7)
- Staphylococcus aureus (strain MRSA252): pepT (Q6GIP8)
- Staphylococcus aureus (strain MSSA476): pepT (Q6GB87)
- Staphylococcus aureus (strain MW2): pepT (Q8NXM6)
- Staphylococcus aureus (strain Mu3 / ATCC 700698): pepT (A7WZN6)
- Staphylococcus aureus (strain Mu50 / ATCC 700699): pepT (P65805)
- Staphylococcus aureus (strain N315): pepT (P65806)
- Staphylococcus aureus (strain NCTC 8325 / PS 47): pepT (Q2G064)
- Staphylococcus aureus (strain Newman): pepT (A6QF52)
- Staphylococcus aureus (strain USA300 / TCH1516): pepT (A8Z018)
- Staphylococcus aureus (strain USA300): pepT (Q2FIP8)
- Staphylococcus aureus (strain bovine RF122 / ET3-1): pepT (Q2YSI6)
- Staphylococcus carnosus (strain TM300): pepT (B9DK09)
- Staphylococcus epidermidis (strain ATCC 12228 / FDA PCI 1200): pepT (Q8CPZ6)
- Staphylococcus epidermidis (strain ATCC 35984 / DSM 28319 / BCRC 17069 / CCUG 31568 / BM 3577 / RP62A): pepT (Q5HQY6)
- Staphylococcus haemolyticus (strain JCSC1435): pepT (Q4L4G8)
- Staphylococcus saprophyticus subsp. saprophyticus (strain ATCC 15305 / DSM 20229 / NCIMB 8711 / NCTC 7292 / S-41): pepT (Q49VU2)
- Streptococcus agalactiae serotype III (strain NEM316): pepT (Q8E4E2)
- Streptococcus agalactiae serotype Ia (strain ATCC 27591 / A909 / CDC SS700): pepT (Q3K0C3)
- Streptococcus agalactiae serotype V (strain ATCC BAA-611 / 2603 V/R): pepT (Q8DYT4)
- Streptococcus equi subsp. equi (strain 4047): pepT (C0M8H1)
- Streptococcus equi subsp. zooepidemicus (strain H70): pepT (C0MGM6)
- Streptococcus gordonii (strain Challis / ATCC 35105 / BCRC 15272 / CH1 / DL1 / V288): pepT (A8AXT3)
- Streptococcus mutans serotype c (strain ATCC 700610 / UA159): pepT (Q8CWX9)
- Streptococcus pneumoniae (strain 70585): pepT (C1C6Y4)
- Streptococcus pneumoniae (strain ATCC 700669 / Spain 23F-1): pepT (B8ZPG1)
- Streptococcus pneumoniae (strain ATCC BAA-255 / R6): pepT (Q8DQ05)
- Streptococcus pneumoniae (strain CGSP14): pepT (B2IPG2)
- Streptococcus pneumoniae (strain Hungary19A-6): pepT (B1IBG7)
- Streptococcus pneumoniae (strain JJA): pepT (C1CE02)
- Streptococcus pneumoniae (strain P1031): pepT (C1CK88)
- Streptococcus pneumoniae (strain Taiwan19F-14): pepT (C1CRC4)
- Streptococcus pneumoniae serotype 2 (strain D39 / NCTC 7466): pepT (Q04KS5)
- Streptococcus pneumoniae serotype 4 (strain ATCC BAA-334 / TIGR4): pepT (Q97R31)
- Streptococcus pyogenes serotype M1: pepT (Q9A0F4)
- Streptococcus pyogenes serotype M12 (strain MGAS2096): pepT (Q1JCH7)
- Streptococcus pyogenes serotype M12 (strain MGAS9429): pepT (Q1JMF5)
- Streptococcus pyogenes serotype M18 (strain MGAS8232): pepT (Q8P1H9)
- Streptococcus pyogenes serotype M2 (strain MGAS10270): pepT (Q1JHK2)
- Streptococcus pyogenes serotype M28 (strain MGAS6180): pepT (Q48U99)
- Streptococcus pyogenes serotype M3 (strain ATCC BAA-595 / MGAS315): pepT (P0DD00)
- Streptococcus pyogenes serotype M3 (strain SSI-1): pepT (P0DD01)
- Streptococcus pyogenes serotype M4 (strain MGAS10750): pepT (Q1J7C3)
- Streptococcus pyogenes serotype M49 (strain NZ131): pepT (B5XKT3)
- Streptococcus pyogenes serotype M5 (strain Manfredo): pepT (A2RF89)
- Streptococcus pyogenes serotype M6 (strain ATCC BAA-946 / MGAS10394): pepT (Q5XCU7)
- Streptococcus sanguinis (strain SK36): pepT (A3CNH0)
- Streptococcus suis (strain 05ZYH33): pepT (A4VVF5)
- Streptococcus suis (strain 98HAH33): pepT (A4W1Q9)
- Streptococcus thermophilus (strain ATCC BAA-250 / LMG 18311): pepT (Q5M465)
- Streptococcus thermophilus (strain ATCC BAA-491 / LMD-9): pepT (Q03KI4)
- Streptococcus thermophilus (strain CNRZ 1066): pepT (Q5LZL2)
- Streptococcus uberis (strain ATCC BAA-854 / 0140J): pepT (B9DU35)
- Vibrio atlanticus (strain LGP32) (Vibrio splendidus (strain Mel32)): pepT (B7VSC8)
- Vibrio cholerae serotype O1 (strain ATCC 39315 / El Tor Inaba N16961): pepT (Q9KMY6)
- Vibrio cholerae serotype O1 (strain ATCC 39541 / Classical Ogawa 395 / O395): pepT (A5EYJ8)
- Vibrio cholerae serotype O1 (strain M66-2): pepT (C3LUK2)
- Vibrio parahaemolyticus serotype O3:K6 (strain RIMD 2210633): pepT (Q87GX2)
- Vibrio vulnificus (strain YJ016): pepT (Q7MDF5)
- Xenopus laevis (African clawed frog): lta4h.L (Q6IP81)
- Yersinia pestis: pepT (Q8ZFR0)
- Yersinia pestis (strain Pestoides F): pepT (A4TLP0)
- Yersinia pestis bv. Antiqua (strain Angola): pepT (A9R0M2)
- Yersinia pestis bv. Antiqua (strain Antiqua): pepT (Q1C6R3)
- Yersinia pestis bv. Antiqua (strain Nepal516): pepT (Q1CI51)
- Yersinia pseudotuberculosis serotype I (strain IP32953): pepT (Q669P7)
- Yersinia pseudotuberculosis serotype IB (strain PB1/+): pepT (B2K719)
- Yersinia pseudotuberculosis serotype O:1b (strain IP 31758): pepT (A7FH54)
- Yersinia pseudotuberculosis serotype O:3 (strain YPIII): pepT (B1JI59)
